putative phosphonate transport system ATP-binding protein
KEGG ortholog K05781
Symbol: phnK

[Genes in model organisms]
- Escherichia coli K-12 MG1655: phnK
- Pseudomonas aeruginosa PAO1: PA3376
